MetaCyc pathway: superpathway of demethylmenaquinol-6 biosynthesis II

9 reactions in ModelSEED biochemistry, ordered through shared intermediates.

1. rxn13477 | (2E,6E)-farnesyl-diphosphate:isopentenyl-diphosphate farnesyltranstransferase (adding 3 isopentenyl units) | 3 Isopentenyldiphosphate + Farnesyldiphosphate => 3 PPi + all-trans-Hexaprenyl diphosphate | EC 2.5.1.83
2. rxn44169 | unnamed reaction | H+ + all-trans-Hexaprenyl diphosphate + 1,4-Dihydroxy-6-naphthoate => CO2 + PPi + DMKH2-6
3. rxn40410 | chorismate hydro-lyase (3-[(1-carboxyvinyl)oxy]benzoate-forming) | Chorismate => H2O + 3-[(1-Carboxyvinyl)oxy]benzoate | EC 4.2.1.151
4. rxn40411 | S-adenosyl-L-methionine:3-[(1-carboxyvinyl)-oxy]benzoate adenosyltransferase (bicarbonate-hydrolysing, 6-amino-6-deoxyfutalosine-forming) | H2O + S-Adenosyl-L-methionine + 3-[(1-Carboxyvinyl)oxy]benzoate => L-Methionine + H+ + H2CO3 + 6-amino-6-deoxyfutalosine | EC 2.5.1.120
5. rxn22791 | 6-amino-6-deoxyfutalosine hydrolase | H2O + 6-amino-6-deoxyfutalosine <=> Adenine + Dehypoxanthine futalosine | EC 3.2.2.-, 3.2.2.30; dG'0 -4.2 +/- 1.6 kcal/mol (dGPredictor)
6. rxn15754 | R08588 | Dehypoxanthine futalosine => 2 H+ + Cyclic de-hypoxanthine futalosine | EC 1.21.-.-
7. rxn20984 | RXN-10622.c | Cyclic de-hypoxanthine futalosine <=> 1,4-Dihydroxy-6-naphthoate + UNKNOWN
8. rxn22790 | RXN-12345.c | Adenosine + Chorismate + UNKNOWN <=> 6-amino-6-deoxyfutalosine
9. rxn39912 | dehypoxanthine futalosine:S-adenosyl-L-methionine oxidoreductase (cyclizing) | S-Adenosyl-L-methionine + Dehypoxanthine futalosine => L-Methionine + H+ + 5'-Deoxyadenosine + Cyclic de-hypoxanthine futalosine | EC 1.21.98.1, 1.21.99.2

Classes: Demethylmenaquinol-6 Biosynthesis; Demethylmenaquinol Biosynthesis; Quinol and Quinone Biosynthesis; Cofactor, Prosthetic Group, Electron Carrier, and Vitamin Biosynthesis

Contains: 1,4-dihydroxy-6-naphthoate biosynthesis II; demethylmenaquinol-6 biosynthesis II; hexaprenyl diphosphate biosynthesis